An enzyme

Reaction:
- 2'-hydroxy-2,3-dihydrodaidzein + NADP+ = 2'-hydroxydaidzein + NADPH + H+

Reactions in KEGG:
- 2'-Hydroxydihydrodaidzein + NADP+ <=> 2'-Hydroxydaidzein + NADPH + H+ (R03962)

Substrates:
- 2'-hydroxy-2,3-dihydrodaidzein; NADP+

Products:
- 2'-hydroxydaidzein; NADPH; H+

Pathways:
- Isoflavonoid biosynthesis (map00943)
- Biosynthesis of secondary metabolites (map01110)

The enzyme described above: 2'-hydroxydaidzein reductase
EC 1.3.1.51
Class: Oxidoreductases > Acting on the CH-CH group of donors > With NAD+ or NADP+ as acceptor
Systematic name: 2'-hydroxy-2,3-dihydrodaidzein:NADP+ 2'-oxidoreductase
Also called: NADPH:2'-hydroxydaidzein oxidoreductase; HDR; 2'-hydroxydihydrodaidzein:NADP+ 2'-oxidoreductase

Comment:
- In the reverse reaction, the 2'-hydroxyisoflavone (2'-hydroxydaidzein) is reduced to an isoflavanone. Also acts on 2'-hydroxyformononetin and to a small extent on 2'-hydroxygenistein. Involved in the biosynthesis of the phytoalexin glyceollin. The isoflavones biochanin A, daidzein and genestein as well as the flavonoids apigenin, kaempferol and quercetin do not act as substrates.

History:
- EC 1.3.1.51 created 1992, modified 2004

References:
- Fischer D et al. Phytoalexin synthesis in soybean: purification and characterization of NADPH:2'-hydroxydaidzein oxidoreductase from elicitor-challenged soybean cell cultures. Arch Biochem Biophys 276:390-5 (1990) PMID:2306102
